KLF6 (Kruppel-like factor 6)
Signalling relations curated in SPIKE. Organism: Homo sapiens.

- Upstream: MYC inhibits (-) KLF6 by transcription regulation. MYC putative target genes [Zeller 2006, PMID 17093053]
- Downstream: KLF6 activates (+) DAPK2 by transcription regulation [Britschgi 2008, PMID 18521079]
- Downstream: KLF6 inhibits (-) PTTG1 by transcription regulation [Lee 2010, PMID 20116377]
- Interacts with: KLF4 (IP) [PMID 16189514]; CELSR2 (IP) [PMID 16169070]; APOM (IP) [PMID 16169070]; PNO1 (Y2H) [PMID 16169070]; POLA2 (IP) [PMID 16169070]; GTF3C1 (IP) [PMID 16169070]; GAS7 (IP) [PMID 16713569]; EHMT2 (IP) [PMID 16189514]